Organism: Homo sapiens

Regulation collected from pathway and interaction resources:
- WWP1 (NEDD4-like E3 ubiquitin-protein ligase WWP1) inhibits [this gene product] [SIGNOR; PMID 35264565]
- FOXP3 (Forkhead box protein P3) regulates transcription of [this gene product] [HTRIdb; PMID 20554955]

Intercellular roles and location: ecm, intracellular, secreted, transmembrane

Target: NDFIP1
Identifier: Q9BT67
Protein name: NEDD4 family-interacting protein 1